Data on one enzyme class from the literature (BRENDA)
Reaction and mechanism in Mycolicibacterium smegmatis: GDP-alpha-D-mannopyranose + 1-acyl-3-(2-(6-O-acyl-alpha-D-mannopyranosyl)-1D-myo-inositolphospho)-2-acyl-sn-glycerol = GDP + 1-acyl-3-(2-(6-O-acyl-alpha-D-mannopyranosyl)-6-O-alpha-D-mannopyranosyl-1D-myo-inositolphospho)-2-acyl-sn-glycerol (based on structural, calorimetric, and mutagenesis studies, a model is proposed wherein PimA attaches to the membrane through its N-terminal domain, and this association leads to enzyme activation) [Guerin 2007]
Natural substrates and products in Mycolicibacterium smegmatis: essential enzyme for mycobacterial growth [Guerin 2005]; GDP-mannose + phosphatidylinositol -> GDP + phosphatidyl-(2-O-alpha-D-manno-pyranosyl)-myo-inositol (involved in the early steps of phosphatidylinositol mannoside synthesis, the synthesis of phosphatidylinositol monomannosides and derived higher phosphatidylinositol mannosides in M. smegmatis appears to be dependent on PimA and essential for growth) [Kordulakova 2002]; GDP-mannose + phosphatidylinositol -> GDP + phosphatidyl-(2-O-alpha-D-manno-pyranosyl)-myo-inositol (PimA is responsible for the initial mannosylation of phosphatidylinositol) [Guerin 2007]; GDP-mannose + 1-phosphatidyl-myo-inositol -> ? [Giganti 2013]
Substrates and products in Mycolicibacterium smegmatis: GDP-alpha-D-mannose + 1-phosphatidyl-1D-myo-inositol -> GDP + 2-O-(alpha-D-mannosyl)-1-phosphatidyl-1D-myo-inositol [Kordulakova 2002]; GDP-mannose + phosphatidylinositol -> GDP + phosphatidyl-(2-O-alpha-D-manno-pyranosyl)-myo-inositol [Kordulakova 2002, Guerin 2007]; the PimA enzyme catalyzes the transfer of the first Man residue from GDP-Man to the myo-inositol residue of phosphatidylinositol, yielding diacylated forms of phosphatidylinositol mono-mannoside [Kordulakova 2002]; GDP-mannose + 1,2-dioctanoyl-sn-glycero-3-phosphoinositol -> ? [Guerin 2007]; GDP-mannose + phosphatidylinositol -> GDP + phosphatidyl-(2-O-alpha-D-mannopyranosyl)-myo-inositol [Guerin 2007]; neither methyl 6-deoxy-6-[(2R)-2,3-dipalmitoyloxypropyloxy]-hydroxyphosphinyl-beta-D-galactopyranoside nor methyl 6-deoxy-6-dihydroxyphosphinyl-beta-D-galactopyranoside serve as substrate for PimA [Dinev 2007]
Activators (+) in Mycolicibacterium smegmatis: PimA attaches to the membrane through its N-terminal domain and this association leads to enzyme activation [Guerin 2007]; phospholipid aggregates (the protein is able to interact with mono-disperse phosphatidylinositol through its active site cleft and also with phospholipid aggregates (micelles or liposomes), possibly through a different region of the protein. The latter interactions stimulate the catalytic activity) [Guerin 2007]
Inhibitors (-) in Mycolicibacterium smegmatis: methyl 6-deoxy-6-dihydroxyphosphinyl-beta-D-galactopyranoside [Dinev 2007]
Specific activity in Mycolicibacterium smegmatis: enzymatic activity is significantly increased using 1,2-dioctanoyl-sn-glycero-3-phospho-inositol as a substrate [Guerin 2007]
Function in Mycolicibacterium smegmatis: physiological function (PimA is involved in the metabolic pathway producing phosphatidylinositol dimannoside PIM2 and phosphatidylinositol hexamannosidePIM6. Crude extracts from Escherichia coli producing recombinant PimA protein synthesize diacylated phosphatidylinositol mono-mannoside from GDP-[14C]Man and bovine phosphatidylinositol. A conditional mutant is unable to grow at the higher temperature at which the rescue plasmid is lost. The synthesis of phosphatidylinositol mono-mannosides and derived higher phosphatidylinositol mannosides appears to be dependent on PimA and essential for growth) [Kordulakova 2002]; physiological function (the stoichiometry of the enzyme-substrate complex strongly depends on phosphatidylinositol concentration. The protein is able to interact with mono-disperse phosphatidylinositol through its active site cleft and also with phospholipid aggregates (micelles or liposomes), possibly through a different region of the protein. The latter interactions stimulate the catalytic activity) [Guerin 2007]; physiological function (both mannosyltransferases PimA and PimB' (MSMEG_4253) recognize phosphatidyl-myo-inositol as a lipid acceptor. PimA specifically catalyzes the transfer of a mannopyranosyl residue to the 2-position of the myo-inositol ring of phosphatidylinositol, whereas PimB' exclusively transfers to the 6-position. PimB' can catalyze the transfer of a mannopyranosyl residue onto the phosphatidylinositol-monomannoside (PIM1) product of PimA, while PimA is unable in vitro to transfer mannopyranosyl onto the PIM1 product of PimB') [Guerin 2009b]; physiological function (PimA preferentially binds to negatively charged phosphatidyl-myo-inositol substrate and non-substrate membrane model systems (small unilamellar vesicle) through its N-terminal domain, inducing an important structural reorganization of anionic phospholipids. This interaction is mainly mediated by amphipathic helix alpha2, which undergoes a substantial conformational change and localizes in the vicinity of the negatively charged lipid headgroups and the very first carbon atoms of the acyl chains, at the PimA-phospholipid interface. A flexible region within the N-terminal domain undergoes beta-strand-to-alpha-helix and alpha-helix-to-beta-strand transitions during catalysis and interacts with anionic phospholipids, but the effect is markedly less pronounced to that observed for the amphipathic helix alpha2) [Rodrigo-Unzueta 2016]
Function in Mycolicibacterium smegmatis: metabolism (PimA undergoes a conformational reorganization of its N-terminal domain upon phosphatidylinositol membrane interaction.The presence of anionic phospholipids increases the susceptibility of PimA to proteolysis) [Giganti 2015]
Localisation in Mycolicibacterium smegmatis: membrane (sequence contains a putative transmembrane segment, residues 275-298) [Kordulakova 2002]; membrane (PimA attaches to the membrane through its N-terminal domain and this association leads to enzyme activation) [Guerin 2007]; membrane [Giganti 2013]
Variants in Mycolicibacterium smegmatis: DELTA59-70 (mutation of the beta3-beta2 loop: mutant enzyme is still able to bind GDP with affinities in the submicromolar but PimA is completely inactivated and the ability of the protein to bind phospholipid aggregates is drastically impaired) [Guerin 2007]; E274A (mutation results in complete enzyme inactivation) [Guerin 2007]; H118A (mutation results in complete enzyme inactivation) [Guerin 2007]; a PimA mutant in which the beta3-alpha2 loop is deleted by mutagenesis (PimA5970) is still able to bind GDP with affinities in the submicromolar range but inactive and impaired the abilityto bind phospholipid aggregates [Guerin 2007]; R201A (mutation results in complete enzyme inactivation) [Guerin 2007]; R77S/K78S/K80S/K81S (mutation of the four basic residues on alpha-helix 2: mutant enzyme is still able to bind GDP with affinities in the submicromolar but PimA is completely inactivated and the ability of the protein to bind phospholipid aggregates is drastically impaired) [Guerin 2007]; R77S/K78S/K80S/K81S (mutant is still able to bind GDP with affinities in the submicromolar range but inactive and impaired the ability to bind phospholipid aggregates) [Guerin 2007]; T126W (ability to produce phosphatidylinositol monomannoside (PIM1) is retained, enzymatic activity is similar to wild-type) [Guerin 2007]; T9A (mutation results in complete enzyme inactivation) [Guerin 2007]; E199A (complete loss of activity) [Guerin 2009a]; K123A (23% loss of activity) [Guerin 2009a]; N63A (complete loss of activity) [Guerin 2009a]; N79A (29% loss of actiity) [Guerin 2009a]; Q18A (90% loss of activity) [Guerin 2009a]; R196A (complete loss of activity) [Guerin 2009a]; R68A (complete loss of activity) [Guerin 2009a]; R70A (no loss of activity) [Guerin 2009a]; S65A (no loss of activity) [Guerin 2009a]; T119A (no loss of activity) [Guerin 2009a]; Y62A (complete loss of activity) [Guerin 2009a]; in a polyprotein containing PimA flanked by four copies of the I27 protein, which provides a mechanical fingerprint, PimA exhibits weak mechanical stability albeit displaying beta-sheet topology expected to unfold at much higher forces. PimA unfolds following heterogeneous multiple step mechanical unfolding pathways at low force akin to molten globule states. The open and closed conformations of the GT-B glycosyltransferase are largely present in solution, and in addition, PimA experiences remarkable flexibility that corresponds to the N-terminal Rossmann fold domain [Giganti 2013]
Variants in Mycolicibacterium smegmatis: W82F W349F (the environment of at least one of the two tryptophan residues (Trp82 and/or Trp349) undergoes structural changes in the presence of membranes) [Giganti 2015]
Subunits in Mycolicibacterium smegmatis: x * 43300, SDS-PAGE [Guerin 2005]; x * 40000, SDS-PAGE [Kordulakova 2002]; monomer [Guerin 2009a]
Molecular weight in Mycolicibacterium smegmatis: 43300 Da [Guerin 2005]; 40000 Da (x * 40000, SDS-PAGE) [Kordulakova 2002]
pH optimum in Mycolicibacterium smegmatis: 7.5 (assay at) [Guerin 2007, Guerin 2009a]
Temperature optimum in Mycolicibacterium smegmatis: 37 °C (assay at) [Guerin 2007, Guerin 2009a]
pI in Mycolicibacterium smegmatis: 9.5 (calculated, N-terminal half of the protein, residues 1-202) [Kordulakova 2002]
Stability in Mycolicibacterium smegmatis: GDP-Man stabilizes PimA, phosphatidyl-myo-inositol destabilizes PimA after formation of a more relaxed complex [Guerin 2009a]
Crystal structure in Mycolicibacterium smegmatis: in the presence of GDP and myo-inositol, to 2.4 A resolution, orthorhombic space group P212121, one molecule per asymmetric unit [Guerin 2005]; sitting-drop vapour-diffusion method. The crystals belong to space group P2(1)2(1)2(1) with unit-cell parameters a = 37.2, b = 72.4, c = 138.2 A and diffract to 2.4 A resolution [Guerin 2005]; crystal structures of PimA in complex with GDP and GDP-Man are determined using multiplewavelength anomalous diffraction methods at 2.4 A and 2.6 A resolution respectively [Guerin 2007]; crystal structures of PimA in complex with GDP and GDP-Man is determined using multiple-wavelength anomalous diffraction methods at 2.4 and 2.6 A of resolution, respectively [Guerin 2007]; in complex with GDP and GDP-Man, to 2.4 and 2.6 A resolution, respectively. The structure of PimA in complex with GDP-mannose shows the two-domain organization and the catalytic machinery typical of GT-B glycosyltransferases. Model wherein PimA attaches to the membrane through its N-terminal domain, and this association leads to enzyme activation [Guerin 2007]; PimA undergoes significant conformational changes upon substrate binding. The binding of the donor GDP-Man triggers an important interdomain rearrangement that stabilizes the enzyme and generates the binding site for the acceptor substrate, phosphatidyl-myo-inositol. The interaction of PimA with the beta-phosphate of GDP-Man is essential for this conformational change. Binding of phosphatidyl-myo-inositol has the opposite effect, inducing the formation of a more relaxed complex with PimA. GDP-Man stabilizes and phosphatidyl-myo-inositol destabilizes PimA by a similar enthalpic amount [Guerin 2009a]; PimA-GDP-Manp complex [Guerin 2010]; crystal structures of PimA reveal an exceptional flexibility of the protein along the catalytic cycle, including beta-strand-to-alpha-helix and alpha-helix-to-beta-strand transitions. These structural changes modulate catalysis and are promoted by interactions of the protein with anionic phospholipids in the membrane [Giganti 2015]
Cloning in Mycolicibacterium smegmatis: expression in Escherichia coli [Guerin 2005, Kordulakova 2002, Giganti 2013]; expression in Escherichia coli BL21(DE3)pLysS cells transformed wth pET-pimA [Guerin 2005]; expressed in Escherichia coli [Guerin 2007]; expressed in Escherichia coli BL3 cells [Giganti 2013]
Purification in Mycolicibacterium smegmatis: combination of metal ion affinity and anionic exchange and gel filtration chromatography [Guerin 2009a]; Talon resin column chromatpgraphy and Superdex 200 gel filtration [Giganti 2013]
Application in Mycolicibacterium smegmatis: analysis (development of a cell-free assay. Membranes from Mycobacterium smegmatis overexpressing the pimA gene incorporate mannose from GDP-[14C]Man into di- and tri-acylated phosphatidylinositol mono-mannosides) [Kordulakova 2002]
Natural substrates and products in Mycobacterium tuberculosis: GDP-alpha-D-mannose + 1-phosphatidyl-1D-myo-inositol -> GDP + 2-O-(alpha-D-mannosyl)-1-phosphatidyl-1D-myo-inositol [Gu 2005]; GDP-mannose + phosphatidyl-myo-inositol -> GDP + phosphatidyl-(2-O-alpha-D-manno-pyranosyl)-myo-inositol (PimA plays an essential role in the growth of mycobacteria) [Gu 2005]
Substrates and products in Mycobacterium tuberculosis: GDP-alpha-D-mannose + 1-phosphatidyl-myo-inositol -> GDP + 2-O-(alpha-D-mannosyl)-1-phosphatidyl-1D-myo-inositol (substrate bovine phosphatidylinositol) [Gu 2005]; GDP-mannose + phosphatidyl-myo-inositol -> GDP + phosphatidyl-(2-O-alpha-D-manno-pyranosyl)-myo-inositol [Gu 2005]
Metals and ions in Mycobacterium tuberculosis: Mg2+ (required, optimal concentration is 2-3 mM) [Gu 2005]; Mg2+ (about 90% increase of activtiy in presence of 2-3 mM Mg2+) [Gu 2005]; Mn2+ (may partly substitute for Mg2+) [Gu 2005]
KM in Mycobacterium tuberculosis: 0.018 mM for GDP-alpha-D-mannose (pH 7.0, 37°) [Gu 2005]
Specific activity in Mycobacterium tuberculosis: 9.4 µmol/min/mg (pH 7.0, 37°C) [Gu 2005]
Function in Mycobacterium tuberculosis: physiological function (downregulation of PimA expression causes bactericidality in batch cultures associated with markedly reduced levels of phosphatidyl-myo-inositol dimannosides. PimA is required for viability during macrophage infection. In two different mouse models of infection a dramatic decrease in viable counts is observed upon silencing of the gene. Depletion of PimA results in complete clearance of the mouse lungs during both the acute and chronic phases of infection) [Boldrin 2014]; drug target (therapeutic target. Identification of novel scaffolds to inhibit Mycobacterium tuberculosis PimA protein by a computational approach) [Damera 2023]; physiological function (PimA performs a key role during the cell division and growth of macrophages at acute and chronic stages of infection) [Damera 2023]
Localisation in Mycobacterium tuberculosis: plasma membrane [Boldrin 2014]; membrane [Damera 2023]
Subunits in Mycobacterium tuberculosis: x * 42000, SDS-PAGE [Gu 2005]; x * 42605, MALDI-TOF, x * 42739, calculated [Gu 2005]
Molecular weight in Mycobacterium tuberculosis: 42000 Da [Gu 2005]; 42000 Da (x * 42000, SDS-PAGE) [Gu 2005]
pH optimum in Mycobacterium tuberculosis: 7 [Gu 2005]
Cloning in Mycobacterium tuberculosis: expression in Escherichia coli [Gu 2005]; the pimA gene is cloned into the pET82a vector and the recombinant plasmid is transformed into Escherichia coli BL21 (DE3) [Gu 2005]
Application in Mycobacterium tuberculosis: medicine (PimA is required for viability during macrophage infection. In two different mouse models of infection a dramatic decrease in viable counts is observed upon silencing of the gene. Depletion of PimA results in complete clearance of the mouse lungs during both the acute and chronic phases of infection) [Boldrin 2014]
Natural substrates and products in Mycobacterium tuberculosis H37Rv: GDP-alpha-D-mannose + 1-phosphatidyl-1D-myo-inositol -> GDP + 2-O-(alpha-D-mannosyl)-1-phosphatidyl-1D-myo-inositol [Gu 2005]; GDP-mannose + phosphatidyl-myo-inositol -> GDP + phosphatidyl-(2-O-alpha-D-manno-pyranosyl)-myo-inositol (PimA plays an essential role in the growth of mycobacteria) [Gu 2005]
Substrates and products in Mycobacterium tuberculosis H37Rv: GDP-alpha-D-mannose + 1-phosphatidyl-myo-inositol -> GDP + 2-O-(alpha-D-mannosyl)-1-phosphatidyl-1D-myo-inositol (substrate bovine phosphatidylinositol) [Gu 2005]; GDP-mannose + phosphatidyl-myo-inositol -> GDP + phosphatidyl-(2-O-alpha-D-manno-pyranosyl)-myo-inositol [Gu 2005]
Natural substrates and products in Mycolicibacterium smegmatis ATCC 700084: GDP-mannose + 1-phosphatidyl-myo-inositol -> ? [Giganti 2013]
Substrates and products in Mycolicibacterium smegmatis ATCC 700084: GDP-alpha-D-mannose + 1-phosphatidyl-1D-myo-inositol -> GDP + 2-O-(alpha-D-mannosyl)-1-phosphatidyl-1D-myo-inositol [Kordulakova 2002]; the PimA enzyme catalyzes the transfer of the first Man residue from GDP-Man to the myo-inositol residue of phosphatidylinositol, yielding diacylated forms of phosphatidylinositol mono-mannoside [Kordulakova 2002]

Enzyme: EC 2.4.1.345: phosphatidyl-myo-inositol alpha-mannosyltransferase.
Synonyms: alpha-D-mannose-alpha(1,2)-phosphatidyl-myoinositol transferase, EC 2.4.1.57, GDP-mannosyltransferase, guanosine diphosphomannose-phosphatidyl-inositol alpha-mannosyltransferase, mannosyltransferase PimA, membrane-associated mannosyltransferase PimA, MSMEG_2935, phosphatidyl-myo-inositol mannosyltransferase, phosphatidyl-myo-inositol mannosyltransferase A, phosphatidyl-myo-inositol mannosyltransferase PimA, phosphatidylinositol mannosyltransferase, PimA, Rv2610c, Rv2610c enzyme
MetaCyc pathways: phosphatidylinositol mannoside biosynthesis
Protein in Mycolicibacterium smegmatis: pimA (A0QWG6) [Guerin 2005, Kordulakova 2002, Guerin 2007, Guerin 2009a, Guerin 2009b, Giganti 2013, Rodrigo-Unzueta 2016, Giganti 2015]; studied in [Dinev 2007, Guerin 2010]
Names used in Mycolicibacterium smegmatis: phosphatidylinositol mannosyltransferase [Guerin 2005]; PimA [Guerin 2005, Kordulakova 2002, Guerin 2007, Dinev 2007, Guerin 2009a, Giganti 2013]; alpha-D-mannose-alpha(1,2)-phosphatidyl-myoinositol transferase [Kordulakova 2002]; Rv2610c enzyme [Kordulakova 2002]; membrane-associated mannosyltransferase PimA [Guerin 2009a]; phosphatidyl-myo-inositol mannosyltransferase A [Guerin 2009a, Giganti 2013]; Rv2610c [Guerin 2009a]; phosphatidyl-myo-inositol mannosyltransferase PimA [Guerin 2010]; MSMEG_2935 [Giganti 2013]
Protein in Mycobacterium tuberculosis: pimA (P9WMZ5) (H37Rv) [Gu 2005]; pimA (P9WMZ5) [Boldrin 2014, Damera 2023]
Names used in Mycobacterium tuberculosis: GDP-mannosyltransferase [Gu 2005]; PimA [Gu 2005, Boldrin 2014, Damera 2023]; phosphatidyl-myo-inositol mannosyltransferase [Boldrin 2014]; Rv2610c [Boldrin 2014]
Protein in Mycobacterium tuberculosis H37Rv: pimA (P9WMZ5) (H37Rv) [Gu 2005]; pimA (P9WMZ5) [Boldrin 2014, Damera 2023]
Protein in Mycolicibacterium smegmatis ATCC 700084: pimA (A0QWG6) [Guerin 2005, Kordulakova 2002, Guerin 2007, Guerin 2009a, Guerin 2009b, Giganti 2013, Rodrigo-Unzueta 2016, Giganti 2015]

References:
[Guerin 2005] Guerin, M.E.; Buschiazzo, A.; Kordulakova, J.; Jackson, M.; Alzari, P.M. Crystallization and preliminary crystallographic analysis of PimA, an essential mannosyltransferase from Mycobacterium smegmatis (2005), Acta Crystallogr. Sect. F, 61, 518-520.
[Kordulakova 2002] Kordulakova, J.; Gilleron, M.; Mikusova, K.; Puzo, G.; Brennan, P.J.; Gicquel, B.; Jackson, M. Definition of the first mannosylation step in phosphatidylinositol: Mannoside Synthesis. PimA IS essential for growth of mycobacteria (2002), J. Biol. Chem., 277, 31335-31344.
[Gu 2005] Gu, X.; Chen, M.; Wang, Q.; Zhang, M.; Wang, B.; Wang, H. Expression and purification of a functionally active recombinant GDP-mannosyltransferase (PimA) from Mycobacterium tuberculosis H37Rv (2005), Protein Expr. Purif., 42, 47-53.
[Guerin 2007] Guerin, M.E.; Kordulakova, J.; Schaeffer, F.; Svetlikova, Z.; Buschiazzo, A.; Giganti, D.; Gicquel, B.; Mikusova, K.; Jackson, M.; Alzari, P.M. Molecular recognition and interfacial catalysis by the essential phosphatidylinositol mannosyltransferase PimA from mycobacteria (2007), J. Biol. Chem., 282, 20705-20714.
[Dinev 2007] Dinev, Z.; Gannon, C.T.; Egan, C.; Watt, J.A.; McConville, M.J.; Williams, S.J. Galactose-derived phosphonate analogues as potential inhibitors of phosphatidylinositol biosynthesis in mycobacteria (2007), Org. Biomol. Chem., 5, 952-959.
[Guerin 2009a] Guerin, M.E.; Schaeffer, F.; Chaffotte, A.; Gest, P.; Giganti, D.; Kordulakova, J.; van der Woerd, M.; Jackson, M.; Alzari, P.M. Substrate-induced conformational changes in the essential peripheral membrane-associated mannosyltransferase PimA from mycobacteria: implications for catalysis (2009), J. Biol. Chem., 284, 21613-21625.
[Guerin 2009b] Guerin, M.E.; Kaur, D.; Somashekar, B.S.; Gibbs, S.; Gest, P.; Chatterjee, D.; Brennan, P.J.; Jackson, M. New insights into the early steps of phosphatidylinositol mannoside biosynthesis in mycobacteria: PimB is an essential enzyme of Mycobacterium smegmatis (2009), J. Biol. Chem., 284, 25687-25696.
[Guerin 2010] Guerin, M.E.; Kordulakova, J.; Alzari, P.M.; Brennan, P.J.; Jackson, M. Molecular basis of phosphatidyl-myo-inositol mannoside biosynthesis and regulation in mycobacteria (2010), J. Biol. Chem., 285, 33577-33583.
[Boldrin 2014] Boldrin, F.; Ventura, M.; Degiacomi, G.; Ravishankar, S.; Sala, C.; Svetlikova, Z.; Ambady, A.; Dhar, N.; Kordulakova, J.; Zhang, M.; Serafini, A.; Vishwas, K.G.; Vishwas, V.G.; Kolly, G.S.; Kumar, N.; Palu, G.; Guerin, M.E.; Mikusova, K.; Cole, S.T.; Manganelli, R. The phosphatidyl-myo-inositol mannosyltransferase PimA is essential for Mycobacterium tuberculosis growth in vitro and in vivo (2014), J. Bacteriol., 196, 3441-3451.
[Giganti 2013] Giganti, D.; Alegre-Cebollada, J.; Urresti, S.; Albesa-Jove, D.; Rodrigo-Unzueta, A.; Comino, N.; Kachala, M.; Lopez-Fernandez, S.; Svergun, D.I.; Fernandez, J.M.; Guerin, M.E. Conformational plasticity of the essential membrane-associated mannosyltransferase PimA from mycobacteria (2013), J. Biol. Chem., 288, 29797-29808.
[Rodrigo-Unzueta 2016] Rodrigo-Unzueta, A.; Martinez, M.A.; Comino, N.; Alzari, P.M.; Chenal, A.; Guerin, M.E. Molecular basis of membrane association by the phosphatidylinositol mannosyltransferase PimA enzyme from mycobacteria (2016), J. Biol. Chem., 291, 13955-13963.
[Giganti 2015] Giganti, D.; Albesa-Jove, D.; Urresti, S.; Rodrigo-Unzueta, A.; Martinez, M.A.; Comino, N.; Barilone, N.; Bellinzoni, M.; Chenal, A.; Guerin, M.E.; Alzari, P.M. Secondary structure reshuffling modulates glycosyltransferase function at the membrane (2015), Nat. Chem. Biol., 11, 16-18.
[Damera 2023] Damera, T.; Kondaparthi, V.; Bingi, M.; Mustyala, K.K.; Malkhed, V. Identification of novel scaffolds to inhibit Mycobacterium tuberculosis PimA protein-A computational approach (2023), J. Cell. Biochem., 124, 836-848.